Candidate Homo sapiens genes, from OCR of the figure and alias matching: FGF9, SRY, SOX9, ESR1, RSPO1, CAT, WNT4, FOXL2, FOXI2

Caption: Commitment and maintenance of gonadal cell fate. In XX and XY gonads at the bipotential stage, supporting cell precursors are exposed to male and female promoting signals that antagonize each other. In the XY gonad, expression of Sry triggers up-regulation of Sox9 and Fgf9, which activate the male pathway and repress signals that promote the female pathway (WNT4/RSPO1 and β-catenin). Supporting cell precursors commit to Sertoli cell fate and orchestrate testis development by promoting Leydig cell differentiation from steroidogenic progenitors, and regulating mitotic arrest in germ cells. In the XX gonad, in the absence of Sry to initiate the male pathway, Wnt4 and Rspo1 maintain β-catenin signaling to promote the female pathway. Supporting cell precursors commit to granulosa cell fate and orchestrate ovary development by promoting Theca cell differentiation from steroidogenic progenitors, and regulating meiotic entry in germ cells. Reinforcing signals (dotted lines) exist between somatic and germ cells in the developing testis and ovary. In the adult testis, Dmrt1 is required for maintaining Sertoli cell fate by repressing female promoting signals, while in the adult ovary, abolishing female promoting signals leads to loss of granulosa cell fate and up-regulation of Sox9 and other markers of Sertoli fate.
Paper: Cell fate commitment during mammalian sex determination. Yi-Tzu Lin, et al. Curr Opin Genet Dev. ;32:144-152. PMC4470863, F2
Pathway figure: Commitment and maintenance of gonadal cell fate
